Curated chemical-gene interactions, Comparative Toxicogenomics Database
Organism: organism not stated

Interactions in context:
- the compound binds to and results in decreased activity of F2R protein (PMID 19814731)

Compound: E 5555 (MeSH C540445)
